delta-aminovalerate (cpd17076) in ModelSEED biochemistry

formula C5H13NO2, charge 0

BiGG 5aptn

Formed in:
- 2 H2O + Piperideine <=> H+ + delta-aminovalerate (rxn13921)
Consumed in:
- 2-Oxoglutarate + delta-aminovalerate <=> L-Glutamate + 2 H+ + 5-Oxopentanoate (rxn13789)